Terbinafine
organism not stated, Comparative Toxicogenomics Database, MeSH D000077291

Interactions in context:
- ABCC1 affects the susceptibility to Terbinafine (PMID 18466103)
- ABCC2 affects the susceptibility to Terbinafine (PMID 18466103)
- CYP2C19 protein results in decreased alkylation of Terbinafine (PMID 30925039)
- CYP2C19 protein results in decreased methylation of Terbinafine (PMID 30925039)
- CYP3A4 protein results in decreased alkylation of Terbinafine (PMID 30925039)
